Ligand: IAM1363
Type: synthetic organic

Targets:
- erb-b2 receptor tyrosine kinase 2 [ERBB2] (inhibitor, inhibition; pIC50 6.7; human)